Tryptophan metabolism (pathway)

ModelSEED model template for human. Each reaction is followed by the functional roles that bring it into a model.

3 O2 + 4 o-Aminophenol <=> 6 H2O + 2 Isophenoxazine (rxn00054; conditional)
  requires: o-aminophenol oxidase (EC 1.10.3.4)
H2O + L-Tryptophan => NH3 + Pyruvate + indol (rxn00473; conditional)
  requires: Tryptophanase (EC 4.1.99.1)
O2 + indol <=> 2-Formylaminobenzaldehyde (rxn01680; conditional)
  requires: indole 2,3-dioxygenase (EC 1.13.11.17)
H2O + O2 + L-Tryptophan <=> NH3 + H2O2 + Indolepyruvate (rxn00477; conditional)
S-Adenosyl-L-methionine + Indolepyruvate <=> S-Adenosyl-homocysteine + H+ + 3-Methylindolepyruvate (rxn01449; conditional)
O2 + L-Tryptophan => N-Formylkynurenine (rxn00478; conditional)
  requires: Tryptophan 2,3-dioxygenase (EC 1.13.11.11) OR Indoleamine 2,3-dioxygenase (EC 1.13.11.52) OR tryptophan 2,3-dioxygenase (EC 1.13.11.11) OR indoleamine 2,3-dioxygenase (EC 1.13.11.52)
H2O + N-Formylkynurenine <=> L-Alanine + H+ + Formylanthranilate (rxn02767; conditional)
H2O + Formylanthranilate <=> Formate + H+ + Anthranilate (rxn00729; conditional)
O2 + Anthranilate + Tetrahydrobiopterin <=> H2O + Dihydrobiopterin + 3-Hydroxyanthranilate (rxn01327; conditional)
O2 + 3-Hydroxyanthranilate => 2-Amino-3-carboxymuconate semialdehyde (rxn01927; conditional)
  requires: 3-hydroxyanthranilate 3,4-dioxygenase (EC 1.13.11.6)
2-Amino-3-carboxymuconate semialdehyde => H2O + H+ + Quinolinate (rxn02989; conditional)
  requires: 3-hydroxyanthranilate 3,4-dioxygenase (EC 1.13.11.6)
O2 + L-Tryptophan => H2O + CO2 + Indole-3-acetamide (rxn00479; conditional)
  requires: Tryptophan 2-monooxygenase (EC 1.13.12.3)
H2O + Indole-3-acetamide => NH3 + Indoleacetate (rxn02222; conditional)
  requires: Aliphatic amidase amiE (EC 3.5.1.4) OR Indoleacetamide hydrolase (EC 3.5.1.-)
O2 + H+ + Indoleacetate <=> CO2 + 3-Methyldioxyindole (rxn02218; gapfilling)
O2 + L-Tryptophan + H+ <=> CO2 + NH3 + 3-Indoleglycolaldehyde (rxn00480; conditional)
  requires: tryptophan 2'-dioxygenase (EC 1.13.99.3)
2-Oxoglutarate + L-Tryptophan <=> L-Glutamate + Indolepyruvate (rxn00483; conditional)
H+ + Indolepyruvate => CO2 + Indoleacetaldehyde (rxn01450; conditional)
  requires: Aromatic-L-amino-acid decarboxylase (EC 4.1.1.28) OR Indole-3-pyruvate decarboxylase (EC 4.1.1.74)
H2O + NAD + Indoleacetaldehyde <=> NADH + 2 H+ + Indoleacetate (rxn01937; conditional)
O2 + Indoleacetate <=> 2-Formaminobenzoylacetate (rxn02223; gapfilling)
L-Tryptophan + H+ => CO2 + Tryptamine (rxn00484; conditional)
  requires: Aromatic-L-amino-acid decarboxylase (EC 4.1.1.28)
H2O + O2 + Tryptamine <=> NH3 + H2O2 + Indoleacetaldehyde (rxn01564; conditional)
H2O + O2 + Indoleacetaldehyde <=> H2O2 + H+ + Indoleacetate (rxn11964; conditional)
  requires: indole-3-acetaldehyde oxidase (EC 1.2.3.7)
O2 + Dihydroxyindole <=> CO2 + H+ + Anthranilate (rxn00724; conditional)
  requires: 2,3-dihydroxyindole 2,3-dioxygenase (EC 1.13.11.23)
O2 + Anthranilate + FADH2 => H2O + FAD + 3-Hydroxyanthranilate (rxn16359; gapfilling)
4 O2 + 2 3-Hydroxyanthranilate <=> 2 H2O2 + 2 H+ + 2 O2- + Cinnavalininate (rxn11962; conditional)
  requires: catalase (EC 1.11.1.6)
H2O + L-Kynurenine <=> L-Alanine + H+ + Anthranilate (rxn00728; conditional)
Pyruvate + L-Tryptophan <=> L-Alanine + Indolepyruvate (rxn20881; gapfilling)
NADPH + O2 + H+ + Indolepyruvate => H2O + NADP + CO2 + Indoleacetate (rxn28899; gapfilling)
O2 + L-Tryptophan + Tetrahydrobiopterin <=> H2O + Dihydrobiopterin + 5-Hydroxy-L-tryptophan (rxn01325; conditional)
2-Oxoglutarate + 5-Hydroxy-L-tryptophan <=> L-Glutamate + 5-Hydroxyindolepyruvate (rxn01947; conditional)
2-Oxoglutarate + L-Kynurenine <=> L-Glutamate + 4-(2-Aminophenyl)-2,4-dioxobutanoate (rxn01435; conditional)
2-Oxoglutarate + 3-Hydroxy-L-kynurenine <=> L-Glutamate + 4-(2-Amino-3-hydroxyphenyl)-2,4-dioxobutanoate (rxn02912; conditional)
NADPH + O2 + H+ + L-Kynurenine => H2O + NADP + 3-Hydroxy-L-kynurenine (rxn01438; conditional)
  requires: Kynurenine 3-monooxygenase (EC 1.14.13.9)
H2O + 3-Hydroxy-L-kynurenine => L-Alanine + H+ + 3-Hydroxyanthranilate (rxn01930; conditional)
  requires: Kynureninase (EC 3.7.1.3)
NAD + Indolelactate <=> NADH + H+ + Indolepyruvate (rxn01447; conditional)
  requires: indolelactate dehydrogenase (EC 1.1.1.110)
NAD + Tryptophol <=> NADH + H+ + Indoleacetaldehyde (rxn01938; conditional)
  requires: indole-3-acetaldehyde reductase (NADH) (EC 1.1.1.190)
NADP + Tryptophol <=> NADPH + H+ + Indoleacetaldehyde (rxn01939; conditional)
  requires: indole-3-acetaldehyde reductase (NADPH) (EC 1.1.1.191)
NADH + O2 + H+ + Kynurenate <=> NAD + 7,8-Dihydro-7,8-dihydroxykynurenate (rxn02463; conditional)
NAD + 7,8-Dihydro-7,8-dihydroxykynurenate <=> NADH + H+ + 7,8-Dihydroxykynurenate (rxn02328; conditional)
O2 + 7,8-Dihydroxykynurenate <=> H+ + 5-(3'-Carboxy-3'-oxopropenyl)-4,6-dihydroxypicolinate (rxn02329; conditional)
  requires: 7,8-dihydroxykynurenate 8,8a-dioxygenase (EC 1.13.11.10)
NADPH + 5-(3'-Carboxy-3'-oxopropenyl)-4,6-dihydroxypicolinate <=> NADP + 5-(3'-Carboxy-3'-oxopropyl)-4,6-dihydroxypicolinate (rxn03361; conditional)
NADPH + O2 + H+ + Kynurenate <=> NADP + 7,8-Dihydro-7,8-dihydroxykynurenate (rxn02464; conditional)
O2 + H+ + Acetylindoxyl <=> H2O + N-Acetylisatin (rxn02732; gapfilling)
H2O + NAD + 5-(2'-Formylethyl)-4,6-dihydroxypicolinate <=> NADH + 2 H+ + 5-(2'-Carboxyethyl)-4,6-dihydroxypicolinate (rxn03365; conditional)
H2O + NADP + 5-(2'-Formylethyl)-4,6-dihydroxypicolinate <=> NADPH + 2 H+ + 5-(2'-Carboxyethyl)-4,6-dihydroxypicolinate (rxn03366; conditional)
NADPH + O2 + H+ + L-Cysteine + Indole-3-acetaldoxime <=> 2 H2O + NADP + S-(Indolylmethylthiohydroximoyl)-L-cysteine (rxn12018; gapfilling)
H2O + S-(Indolylmethylthiohydroximoyl)-L-cysteine <=> NH3 + Pyruvate + H+ + Indolylmethylthiohydroximate (rxn12019; gapfilling)
UDP-glucose + Indolylmethylthiohydroximate <=> UDP + Indolylmethyl-desulfoglucosinolate (rxn11701; conditional)
2 NADPH + 2 O2 + L-Tryptophan + 2 H+ <=> 3 H2O + 2 NADP + CO2 + 3-Indoleacetaldoxime (rxn14002; conditional)
3-Indoleacetaldoxime <=> H2O + 3-Indoleacetonitrile (rxn02864; conditional)
  requires: indoleacetaldoxime dehydratase (EC 4.99.1.6)
2 H2O + 3-Indoleacetonitrile <=> NH3 + Indoleacetate (rxn02219; conditional)
NAD + CoA + 2-Oxoadipate <=> NADH + CO2 + Glutaryl-CoA (rxn01418; conditional)
NAD + NH3 + 2-Oxoadipate <=> H2O + NADH + H+ + o-Aminomuconate (rxn01421; conditional)
NADP + NH3 + 2-Oxoadipate <=> H2O + NADPH + H+ + o-Aminomuconate (rxn01422; conditional)
S-Adenosyl-L-methionine + Tryptamine <=> S-Adenosyl-homocysteine + H+ + N-Methyltryptamine (rxn01565; conditional)
  requires: amine N-methyltransferase (EC 2.1.1.49)
H+ + 5-Hydroxy-L-tryptophan <=> CO2 + Serotonin (rxn01948; conditional)
H2O + O2 + Serotonin <=> NH3 + H2O2 + 5-Hydroxyindoleacetaldehyde (rxn02081; conditional)
H2O + NAD + 5-Hydroxyindoleacetaldehyde <=> NADH + 2 H+ + 5-Hydroxyindoleacetate (rxn03354; conditional)
S-Adenosyl-L-methionine + 5-Hydroxyindoleacetate <=> S-Adenosyl-homocysteine + H+ + 5-Methoxyindoleacetate (rxn03356; conditional)
O2 + 5-Hydroxy-L-tryptophan <=> 5-Hydroxy-N-formylkynurenine (rxn01949; conditional)
  requires: indoleamine 2,3-dioxygenase (EC 1.13.11.52)
H2O + 5-Hydroxy-N-formylkynurenine <=> Formate + H+ + 5-Hydroxykynurenine (rxn03362; conditional)
CO2 + 5-Hydroxykynurenamine <=> H+ + 5-Hydroxykynurenine (rxn03360; conditional)
O2 + 5-Hydroxykynurenamine <=> NH3 + H2O2 + Quinoline-4,6-diol (rxn03359; conditional)
O2 + Serotonin <=> Formyl-5-hydroxykynurenamine (rxn02082; conditional)
  requires: indoleamine 2,3-dioxygenase (EC 1.13.11.52)
S-Adenosyl-L-methionine + Serotonin <=> S-Adenosyl-homocysteine + H+ + N-Methylserotonin (rxn02083; conditional)
  requires: amine N-methyltransferase (EC 2.1.1.49)
Acetyl-CoA + Serotonin <=> CoA + H+ + N-Acetylserotonin (rxn02084; conditional)
S-Adenosyl-L-methionine + N-Acetylserotonin <=> S-Adenosyl-homocysteine + H+ + Melatonin (rxn02244; conditional)
O2 + Melatonin <=> Formyl-N-acetyl-5-methoxykynurenamine (rxn02592; conditional)
  requires: indoleamine 2,3-dioxygenase (EC 1.13.11.52)
H2O + o-Aminomuconate <=> NH3 + 4-Oxalocrotonate (rxn02743; conditional)
  requires: 2-aminomuconate deaminase (EC 3.5.99.5)
H2O + NAD + 2-Aminomuconate semialdehyde <=> NADH + 2 H+ + o-Aminomuconate (rxn02744; conditional)
  requires: aminomuconate-semialdehyde dehydrogenase (EC 1.2.1.32)
Indole-3-acetamide <=> H2O + 3-Indoleacetonitrile (rxn02823; conditional)
H+ + 3-Hydroxy-L-kynurenine <=> CO2 + 3-Hydroxykynurenamine (rxn02913; conditional)
O2 + 3-Hydroxykynurenamine <=> NH3 + H2O2 + Quinoline-4,8-diol (rxn03358; conditional)
H+ + 2-Amino-3-carboxymuconate semialdehyde <=> CO2 + 2-Aminomuconate semialdehyde (rxn03003; conditional)
NADPH + O2 + H+ + indol <=> H2O + NADP + Indoxyl (rxn11560; conditional)
H2O + O2 + 5-Hydroxyindoleacetaldehyde <=> H2O2 + H+ + 5-Hydroxyindoleacetate (rxn11631; conditional)
  requires: aldehyde oxidase (EC 1.2.3.1)
5-Hydroxykynurenine + 2-Oxo acid <=> 4-(2-Amino-5-hydroxyphenyl)-2,4-dioxobutanoate + Amino acid (rxn11632; conditional)
5-Methyltetrahydrofolate + Serotonin <=> Tetrahydrofolate + 5-MeOT (rxn11970; conditional)
NADPH + O2 + Tryptamine <=> H2O + NADP + N-Hydroxyl-tryptamine (rxn14082; conditional)
NADPH + O2 + H+ + L-Cysteine + 3-Indoleacetaldoxime <=> 2 H2O + NADP + S-(Indolylmethylthiohydroximoyl)-L-cysteine (rxn14354; gapfilling)
3-Indoleacetaldoxime => Indoleacetaldehyde (rxn15763; gapfilling)
indol => Indoleacetate (rxn15765; gapfilling)